A logical model

Compartments: extracellular; cytosol

Species
- Hipk [extracellular]: symbol S_1; fixed. homeodomain interacting protein kinase (HIPk) UniProt ID: Q9W0Q1 Gene Name: hipk
- Nej [extracellular]: symbol S_4; fixed. Protein Nejire (NEJ) UniProt ID: Q0ZIL3 Gene Name: nej Gene ID: 43856
- Wf [extracellular]: symbol S_5; fixed. Wingful or Notum (Wf) UniProt ID: Q9VUX3 Gene Name: Notum Gene ID: 39751
- Pygo [extracellular]: symbol S_6; fixed. Protein Pygopus (PYGO) UniProt ID: Q9V9W8 Gene Name: pygo Gene ID: 43718
- Gro [extracellular]: symbol S_7; fixed. Groucho (Gro) UniProt ID: P16371 Gene Name: Gro Gene ID: 43162
- Lgs [extracellular]: symbol S_13; fixed. Legless Protein BCL9 homolog (LGS) UniProt ID: Q961D9
- Proteasome [extracellular]: symbol S_14; fixed. Proteasome protein complex
- Boca [extracellular]: symbol S_15; fixed. LDLR chaperone boca UniProt ID: Q8T9B6
- CK1alpha [extracellular]: symbol S_18; fixed. Casein kinase I alpha UniProt ID: P54367
- Wg [extracellular]: symbol S_20; fixed. Wingless UniProt ID: P09615 Gene Name: wg Gene ID: 34009
- Hyx [extracellular]: symbol S_21; fixed. Hyrax (HYX) UniProt ID: Q9VHI1 Gene Name: hyx Gene ID: 41086
- Slmb [extracellular]: symbol S_22; fixed. F-box protein Supernumary limbs (SLMB) UniProt ID: Q9VDE3 Gene Name: slmb Gene ID: 42504
- Nkd [extracellular]: symbol S_24; fixed. Naked cuticle (Nkd) UniProt ID: P30974 Gene Name: nkd Gene ID: 44843
- Ttv [extracellular]: symbol S_25; fixed. Tout-velu (TTV), a heparan sulphate copolymerase UniProt ID: Q9V730 Gene Name: ttv
- Arr [cytosol]: symbol S_2; initial 0; levels 0-1. Arrow (Arr) UniProt ID: A1Z9D7 Gene Name: arr Gene ID: 44279
- Dlp [cytosol]: symbol S_3; initial 0; levels 0-1. Dally-like proteoglycans (DLP) UniProt ID: Q9GPL5 Gene Name: dlp Gene I
- Sgg [cytosol]: symbol S_8; initial 0; levels 0-1. Protein Kinase Shaggy (Sgg) UniProt ID: Q6A4W4 Gene Name: Sgg Gene ID: 31248
- Dsh [cytosol]: symbol S_9; initial 0; levels 0-1. cytoplasmic protein Dishevelled (DSH) UniProt ID: P51140 Gene Name: dsh
- Targets [cytosol]: symbol S_10; initial 0; levels 0-1. Target nodes from the paper [1]
- Nemo [cytosol]: symbol S_11; initial 0; levels 0-1. NF-kappa-B essential modulator (nemo) UniProt ID: Q9GYV5
- Axin [cytosol]: symbol S_12; initial 0; levels 0-1. Axis inhibition protein (Axin) UniProt ID: Q9V407 Gene Name: Axn Gene ID: 43565
- APC [cytosol]: symbol S_16; initial 0; levels 0-1. Adenomatous Polyposis Coli (APC) UniProt ID: Q9Y1T2 Gene Name: Apc Gene ID: 1178
- Pan [cytosol]: symbol S_17; initial 0; levels 0-1. Protein Pangolin (PAN) UniProt ID: Q8IMA8 Gene Name: pan Gene ID: 43769
- Arm [cytosol]: symbol S_19; initial 0; levels 0-1. Armadillo segment polarity protein (Arm) UniProt ID: P18824
- Dally [cytosol]: symbol S_23; initial 0; levels 0-1. Division Abnormally Delayed proteglycans UniProt ID: Q966V5
- Fz [cytosol]: symbol S_26; initial 0; levels 0-1. Frizzled (Fz) UniProt ID: Q24760 Gene Name: fz Gene ID: 45307

Logical rules
- Arr [cytosol]: level 1 if S_20 = 1; otherwise 0
   inputs: Wg [extracellular] (activates)
   Wg activates Arr [1, 2, 3, 4]
- Dlp [cytosol]: level 1 if S_25 = 1 and not (S_5 = 1); otherwise 0
   inputs: Wf [extracellular] (inhibits), Ttv [extracellular] (activates)
   Ttv activates dlp [1, 2, 3, 4]. Wf inhibits Dlp [1, 5, 6, 7].
- Sgg [cytosol]: level 1 if not (S_9 = 1); otherwise 0
   inputs: Dsh [cytosol] (inhibits)
   Dsh inhibits Sgg [1]
- Dsh [cytosol]: level 1 if S_2 = 1 and not (S_24 = 1) or S_26 = 1 and not (S_24 = 1); otherwise 0
   inputs: Arr [cytosol] (activates), Nkd [extracellular] (inhibits), Fz [cytosol] (activates)
   Arr activates Dsh [1]. Fz activates Dsh [1, 2]. Nkd inhibits Dsh [1, 3].
- Targets [cytosol]: level 1 if S_6 = 1 and S_21 = 1 and S_13 = 1 and S_4 = 1 and S_17 = 1 and not (S_7 = 1); otherwise 0
   inputs: Hyx [extracellular] (activates), Lgs [extracellular] (activates), Gro [extracellular] (inhibits), Nej [extracellular] (activates), Pygo [extracellular] (activates), Pan [cytosol] (activates)
   Hyx activates Targets [1, 2]. Lgs activates Targets [1, 3, 4, 5, 6]. Nej activates Targets [1]. Pan activates Targets [1]. Pygo activates Targets [1]. Gro inhibits Targets [1]
- Nemo [cytosol]: level 1 if S_17 = 1; otherwise 0
   inputs: Pan [cytosol] (activates)
   Pan inhibits Nemo [1]
- Axin [cytosol]: level 1 if not (S_9 = 1); otherwise 0
   inputs: Dsh [cytosol] (inhibits)
   Dsh inhibits Axin [1, 2, 3].
- APC [cytosol]: level 1 if not (S_9 = 1); otherwise 0
   inputs: Dsh [cytosol] (inhibits)
   Dsh inhibits APC [1]
- Pan [cytosol]: level 1 if S_19 = 1 and not (S_11 = 1); otherwise 0
   inputs: Nemo [cytosol] (inhibits), Arm [cytosol] (activates)
   Arm activates Pan [1]. Nemo inactives Pan [1].
- Arm [cytosol]: level 1 if S_1 = 1 and S_18 = 1 and not (S_8 = 1 and S_16 = 1 and S_22 = 1 and S_12 = 1 and S_14 = 1); otherwise 0
   inputs: APC [cytosol] (activates), Sgg [cytosol] (inhibits), Hipk [extracellular] (activates), Slmb [extracellular] (activates), Axin [cytosol] (activates), Proteasome [extracellular] (activates), CK1alpha [extracellular] (activates)
   CK1alpha activates Arm [1, 4, 5]. Hipk activates Arm [1, 6, 7]. Slmb inhibits Arm [1]. Sgg inhibits Arm [1, 2]. APC inhibits Arm [1, 2]. Axin inhibits Arm [1, 3]. Proteasome inhibits Arm [1, 2, 3].
- Dally [cytosol]: level 1 if S_25 = 1 and not (S_5 = 1); otherwise 0
   inputs: Wf [extracellular] (inhibits), Ttv [extracellular] (activates)
   Ttv activates Dally [1, 2, 3, 4]. Wf inhibits Dally [1, 5, 6, 7].
- Fz [cytosol]: level 1 if S_20 = 1 and S_15 = 1; otherwise 0
   inputs: Wg [extracellular] (activates), Boca [extracellular] (activates)
   Wg positively regulates Fz [1, 2]. Boca positively regulates Fz [1, 3, 4, 5, 6, 7].

This is Wg Pathway of Drosophila Signalling Pathways (SBML model, repository sybila/bn-ck-analysis).

Publication: PMID 23868318

A limited number of signalling pathways are involved in the specification of cell fate during the development of all animals. Several of these pathways were originally identified in Drosophila. To clarify their roles, and possible cross-talk, we have built a logical model for the nine key signalling pathways recurrently used in metazoan development. In each case, we considered the associated ligands, receptors, signal transducers, modulators, and transcription factors reported in the literature. Implemented using the logical modelling software GINsim, the resulting models qualitatively recapitulate the main characteristics of each pathway, in wild type as well as in various mutant situations (e.g. loss-of-function or gain-of-function). These models constitute pluggable modules that can be used to assemble comprehensive models of complex developmental processes. Moreover, these models of Drosophila pathways could serve as scaffolds for more complicated models of orthologous mammalian pathways. Comprehensive model annotations and GINsim files are provided for each of the nine considered pathways.